Pathway: tRNA modification
Organism: Escherichia coli (strain K12 / MC4100 / BW2952)

Class: tRNA modification

Member: tRNA-cytidine(32) 2-sulfurtransferase, gene ttcA (BWG_1178), UniProt C4ZV92, EC 2.8.1.-
  cytidine(32) in tRNA + S-sulfanyl-L-cysteinyl-[cysteine desulfurase] + AH2 + ATP => 2-thiocytidine(32) in tRNA + L-cysteinyl-[cysteine desulfurase] + A + AMP + diphosphate + H(+) [RHEA:57048]
  Cofactors: Mg(2+), [4Fe-4S] cluster
  Location: Cytoplasm
  Evidence for the pathway: by sequence model
Member: Sulfur carrier protein TusA, gene tusA (BWG_3161), UniProt C4ZW19
  Location: Cytoplasm
  Function: Sulfur carrier protein involved in sulfur trafficking in the cell. Part of a sulfur-relay system required for 2-thiolation during synthesis of 2-thiouridine of the modified wobble base 5-methylaminomethyl-2-thiouridine (mnm(5)s(2)U) in tRNA. Interacts with IscS and stimulates its cysteine desulfurase activity. Accepts an activated sulfur from IscS, which is then transferred to TusD, and thus determines the direction of sulfur flow from IscS to 2-thiouridine formation. Also appears to be involved in sulfur transfer for the biosynthesis of molybdopterin.
  Evidence for the pathway: by sequence model
